10-formyltetrahydrofolate:L-glutamate ligase (ADP-forming)
KEGG reaction R01654

[Equation]
ATP + 10-Formyltetrahydrofolate + L-Glutamate <=> ADP + Orthophosphate + (6R)-10-Formyltetrahydropteroyldiglutamate

[Compounds]
  ATP (C00002, C10H16N5O13P3)
  ADP (C00008, C10H15N5O10P2)
  Orthophosphate (C00009, H3PO4)
  L-Glutamate (C00025, C5H9NO4)
  10-Formyltetrahydrofolate (C00234, C20H23N7O7)
  (6R)-10-Formyltetrahydropteroyldiglutamate (C05928, C25H30N8O10)

[Substrate-product pairs]
  ATP / ADP (RC00002)
  L-Glutamate / (6R)-10-Formyltetrahydropteroyldiglutamate (RC00064)
  10-Formyltetrahydrofolate / (6R)-10-Formyltetrahydropteroyldiglutamate (RC00090)

[Enzymes]
  dihydrofolate synthase (EC 6.3.2.12)
  tetrahydrofolate synthase (EC 6.3.2.17)
